JWS Online model weimann1


The SBML for this model was obtained from the BioModels database (BioModels ID: BIOMD0000000170). Biomodels notes: "The model reproduces the time profile of the species as depicted in Fig 3A of the paper. Model successfully tested on MathSBML and Jarnac." JWS Online curation: This model was curated by reproducing the figures as described in the BioModels Notes. No additional changes were made.

Modeling feedback loops of the Mammalian circadian oscillator.

  • Sabine Becker-Weimann
  • Jana Wolf
  • Hanspeter Herzel
  • Achim Kramer
Biophys. J. 2004; 87 (5): 3023-3034
Abstract
The suprachiasmatic nucleus governs daily variations of physiology and behavior in mammals. Within single neurons, interlocked transcriptional/translational feedback loops generate circadian rhythms on the molecular level. We present a mathematical model that reflects the essential features of the mammalian circadian oscillator to characterize the differential roles of negative and positive feedback loops. The oscillations that are obtained have a 24-h period and are robust toward parameter variations even when the positive feedback is replaced by a constantly expressed activator. This demonstrates the crucial role of the negative feedback for rhythm generation. Moreover, it explains the rhythmic phenotype of Rev-erbalpha-/- mutant mice, where a positive feedback is missing. The interplay of negative and positive feedback reveals a complex dynamics. In particular, the model explains the unexpected rescue of circadian oscillations in Per2Brdm1/Cry2-/- double-mutant mice (Per2Brdm1 single-mutant mice are arrhythmic). Here, a decrease of positive feedback strength associated with mutating the Per2 gene is compensated by the Cry2-/- mutation that simultaneously decreases the negative feedback strength. Finally, this model leads us to a testable prediction of a molecular and behavioral phenotype: circadian oscillations should be rescued when arrhythmic Per2Brdm1 mutant mice are crossed with Rev- erbalpha -/- mutant mice.

1e-09 mole
3600.0 second
1e-09 mole litre^(-1.0)
2.777777777777778e-13 mole litre^(-1.0) second^(-1.0)
0.0002777777777777778 second^(-1.0)
277777.77777777775 mole^(-1.0) litre second^(-1.0)
1.0 dimensionless
Compartments (id, dimensions, size)
Cytoplasm Cytoplasm 3.0 1.0
Nucleus Nucleus 3.0 1.0
Species (id, initial quantity, compartment)
y1 Per2 or Cry mRNA 0.2 Cytoplasm (Cytoplasm)
y2 PER2_CRY_complex_cytoplasm 0.0 Cytoplasm (Cytoplasm)
y3 PER2_CRY_complex_nucleus 1.1 Nucleus (Nucleus)
y4 Bmal1 mRNA 0.8 Cytoplasm (Cytoplasm)
y5 BMAL1_cytoplasm 1.0 Cytoplasm (Cytoplasm)
y6 BMAL1_nucleus 1.0 Nucleus (Nucleus)
y7 Active BMAL1 1.05 Nucleus (Nucleus)

Reactions (id, equation, then rate law)
Active_BMAL1_degradation Active_BMAL1_degradation y7 > ∅

Nucleus * k7d * y7
BMAL1_activation BMAL1_activation y6 > y7

Nucleus * k6a * y6
BMAL1_deactivation BMAL1_deactivation y7 > y6

Nucleus * k7a * y7
BMAL1_nuclear_export BMAL1_nuclear_export y6 > y5

Nucleus * k6t * y6
BMAL1_nuclear_import BMAL1_nuclear_import y5 > y6

Cytoplasm * k5t * y5
BMAL1_translation BMAL1_translation ∅ > y5

Cytoplasm * k5b * y4
Bmal1_mRNA_degradation Bmal1_mRNA_degradation y4 > ∅

Cytoplasm * k4d * y4
Bmal1_transcription Bmal1_transcription ∅ > y4

Cytoplasm * trans_Bmal1
cytoplasmic_BMAL1_degradation cytoplasmic_BMAL1_degradation y5 > ∅

Cytoplasm * k5d * y5
cytoplasmic_per2_cry_complex_degradation cytoplasmic_per2_cry_complex_degradation y2 > ∅

Cytoplasm * k2d * y2
nuclear_BMAL1_degradation nuclear_BMAL1_degradation y6 > ∅

Nucleus * k6d * y6
nuclear_per2_cry_complex_degradation nuclear_per2_cry_complex_degradation y3 > ∅

Nucleus * k3d * y3
per2_cry_complex_formation per2_cry_complex_formation ∅ > y2

Cytoplasm * k2b * pow(y1, q)
per2_cry_mRNA_degradation per2_cry_mRNA_degradation y1 > ∅

Cytoplasm * k1d * y1
per2_cry_nuclear_export per2_cry_nuclear_export y3 > y2

Nucleus * k3t * y3
per2_cry_nuclear_import per2_cry_nuclear_import y2 > y3

Cytoplasm * k2t * y2
per2_cry_transcription per2_cry_transcription ∅ > y1

Cytoplasm * trans_per2_cry

Global parameters

Id Value
c 0.01 nM
hill_coeff 8.0 dimensionless
k1b 1.0 nM
k1d 0.12
k1i 0.56 nM
k2b 0.3 nM_inv_hr_inv
k2d 0.05
k2t 0.24
k3d 0.12
k3t 0.02
k4b 2.16 nM
k4d 0.75
k5b 0.24
k5d 0.06
k5t 0.45
k6a 0.09
k6d 0.12
k6t 0.06
k7a 0.003
k7d 0.09
q 2.0 dimensionless
r 3.0 dimensionless
trans_Bmal1 <assignment rule> nM_per_hour
trans_per2_cry <assignment rule> nM_per_hour
v1b 9.0 nM_per_hour
v4b 3.6 nM_per_hour
y5_y6_y7 <assignment rule> nM

Local parameters

Id Value Reaction

Assignment rules

y5_y6_y7 = y5 + y6 + y7
trans_Bmal1 = v4b * pow(y3, r) / (pow(k4b, r) + pow(y3, r))
trans_per2_cry = v1b * (y7 + c) / (k1b * (1.0 + pow(y3 / k1i, hill_coeff)) + y7 + c)

Rate rules

Algebraic rules

Trigger Assignments